Organisms with evidence: Streptomyces rimosus
Source: MetaCyc

Reaction steps:
1. toyocamycin + H2O => sangivamycin (EC 4.2.1.-)
   enzyme: toyocamycin nitrile hydratase [Streptomyces rimosus], encoded by toyL (B6CWJ5) + toyK (B6CWJ4) + toyJ (B6CWJ3)

Genes (3): toyL, toyK, toyJ

The pathway described above is: sangivamycin biosynthesis

Identifier: PWY-6721
Pathway class: Antibiotic Biosynthesis
Expected taxonomic range: Streptomycetaceae
